Cyproheptadine H1-Antihistamine Immune Response Action Pathway (SMP0175075, PW176762)

Organism: Homo sapiens
Category: Drug Action

Summary
Cyproheptadine is a first-generation ethanolamine H1-antihistamine. H1-antihistamines interfere with the agonist action of histamine at the H1 receptor and are administered to attenuate inflammatory process in order to treat conditions such as allergic rhinitis, allergic conjunctivitis, and urticaria. Reducing the activity of the NF-κB immune response transcription factor through the phospholipase C and the phosphatidylinositol (PIP2) signalling pathways also decreases antigen presentation and the expression of pro-inflammatory cytokines, cell adhesion molecules, and chemotactic factors. Furthermore, lowering calcium ion concentration leads to increased mast cell stability which reduces further histamine release. First-generation antihistamines readily cross the blood-brain barrier and cause sedation and other adverse central nervous system (CNS) effects (e.g. nervousness and insomnia). Second-generation antihistamines are more selective for H1-receptors of the peripheral nervous system (PNS) and do not cross the blood-brain barrier. Consequently, these newer drugs elicit fewer adverse drug reactions.

Proteins
Nuclear factor NF-kappa-B p105 subunit (NFKB1, P19838); Inositol 1,4,5-trisphosphate receptor type 1 (ITPR1, Q14643); Protein kinase C alpha type (PRKCA, P17252); Voltage-dependent P/Q-type calcium channel subunit alpha-1A (CACNA1A, O00555); Voltage-dependent L-type calcium channel subunit beta-1 (CACNB1, Q02641); Voltage-dependent calcium channel subunit alpha-2/delta-2 (CACNA2D2, Q9NY47); Histamine H1 receptor (HRH1, P35367); Phospholipase

Genes in the diagram
PRKCB, GNAQ, PLCB1

Compounds and other labels in the diagram
Antigen; Calcium; Cyproheptadine; diacylglycerol; Histamine; Inhibition; Inositol 1,4,5-trisphosphate; Phosphatidylinositol 4,5-bisphosphate; Protein

References
PMID 22035879, PMID 7913608, PMID 2174351, PMID 29126136, PMID 11118617, PMID 10760467, PMID 9628581, PMID 7945203, PMID 7852357, PMID 7500840, PMID 11176968, PMID 10049321, PMID 8898206, PMID 1385409, PMID 1309651, PMID 7916667, PMID 9880589, PMID 10766861, PMID 10762351, PMID 3755548